Organism: Haloferax mediterranei (strain ATCC 33500 / DSM 1411 / JCM 8866 / NBRC 14739 / NCIMB 2177 / R-4) (Halobacterium mediterranei)

Sub-pathway: 4-aminobutanoate from putrescine
Member: Gamma-glutamylputrescine synthetase, gene glnA2 (HFX_1688), UniProt I3R584, EC 6.3.1.11
  putrescine + L-glutamate + ATP => gamma-L-glutamylputrescine + ADP + phosphate + H(+) [RHEA:13633] PMID:34439822
  Cofactors: Mg(2+)
  Function: Involved in the breakdown of putrescine via the biosynthesis of gamma-L-glutamylputrescine. Not required for glutamine synthesis (PubMed:34439822). Is not able to compensate for the loss of glutamine synthetase (PubMed:32296946).
  Evidence for the pathway: experimental (PMID:34439822)

Pathway: putrescine degradation (amine and polyamine degradation) in Haloferax mediterranei (strain ATCC 33500 / DSM 1411 / JCM 8866 / NBRC 14739 / NCIMB 2177 / R-4) (Halobacterium mediterranei).
